Chromodomain-helicase-DNA-binding protein 8 (gene CHD8, UniProt Q9HCK8, HMDBP11645, locus 14q11.2); also called CHD-8, ATP-dependent helicase CHD8, Helicase with SNF2 domain 1

Organism: Homo sapiens
EC: 3.6.4.-
Specific function: DNA helicase that acts as a chromatin remodeling factor and regulates transcription. Acts as a transcription repressor by remodeling chromatin structure and recruiting histone H1 to target genes. Suppresses p53/TP53-mediated apoptosis by recruiting histone H1 and preventing p53/TP53 transactivation activity. Acts as a negative regulator of Wnt signaling pathway by regulating beta-catenin (CTNNB1) activity. Negatively regulates CTNNB1-targeted gene expression by being recruited specifically to the promoter regions of several CTNNB1 responsive genes. Involved in both enhancer blocking and epigenetic remodeling at chromatin boundary via its interaction with CTCF. Acts as a suppressor of STAT3 activity by suppressing the LIF-induced STAT3 transcriptional activity. Also acts as a transcription activator via its interaction with ZNF143 by participating in efficient U6 RNA polymerase III transcription.

Pathways
Wnt signaling pathway (map04310)

Associated metabolites
Adenosine triphosphate; Water; ADP; Phosphate

Gene Ontology
Biological process: ATP-dependent chromatin remodeling; canonical Wnt receptor signaling pathway; negative regulation of Wnt receptor signaling pathway; positive regulation of transcription from RNA polymerase II promoter; positive regulation of transcription from RNA polymerase III promoter; transcription, DNA-dependent; negative regulation of apoptotic process; in utero embryonic development; negative regulation of transcription, DNA-dependent
Cellular component: MLL1 complex
Molecular function: DNA-dependent ATPase activity; p53 binding; ATP binding; DNA binding; DNA helicase activity; methylated histone residue binding; beta-catenin binding